Scheme of reactions for modeling canonical Wnt signaling
Deciphering the Role of Wnt and Rho Signaling Pathway in iPSC-Derived ARVC Cardiomyocytes by In Silico Mathematical Modeling. Elvira Immacolata Parrotta, et al. Int J Mol Sci. 2021 Feb;22(4):2004. PMC7923182, F9
